Pyridine (cpd00556) in ModelSEED biochemistry

formula C5H5N, charge 0, mass 79.0; SMILES c1ccncc1; InChIKey JUJWROOIHBZHMG-UHFFFAOYSA-N

Synonyms: Azabenzene; py

KEGG C00747; MetaCyc PYRIDINE; ChEBI 16227

Formed in:
- H+ [inside] + Pyridine oxide [outside] + Menaquinols [inside] <=> H2O [outside] + H+ [outside] + Pyridine [outside] + Menaquinones [inside] (rxn58584)
- H+ [outside] + 2 e- [inside] + Pyridine oxide [outside] <=> H2O [outside] + Pyridine [outside] (rxn59149)
Consumed in:
- S-Adenosyl-L-methionine + Pyridine <=> S-Adenosyl-homocysteine + N-Methylpyridinium (rxn02054, EC 2.1.1.87)
- Thiamin + Pyridine <=> Heteropyrithiamine + 4-Methyl-5--2-hydroxyethyl-thiazole (rxn02055, EC 2.5.1.2)
- H2O2 + Pyridine => H2O + Pyridine oxide (rxn49715)